MNXR99675: III3Fuc-nLc6Cer exchange

Reaction: III3Fuc-nLc6Cer [side 1] = III3Fuc-nLc6Cer [side 2]
Mass and charge balanced. Transport between compartments.
Compounds:
- III3Fuc-nLc6Cer (MNXM13334; keggG:G00076)

The same reaction in each source database:
- BiGG EX_fuc13galacglcgal14acglcgalgluside_cho_e (III3Fuc-nLc6Cer exchange): III3Fuc-nLc6Cer [model boundary] = III3Fuc-nLc6Cer [extracellular]
- BiGG FUC13GALACGLCGAL14ACGLCGALGLUSIDEte_cho (Blood group intracellular transport): III3Fuc-nLc6Cer [cytosol] = III3Fuc-nLc6Cer [extracellular]
- BiGG FUC13GALACGLCGAL14ACGLCGALGLUSIDEtg_cho (Blood group intracellular transport): III3Fuc-nLc6Cer [cytosol] = III3Fuc-nLc6Cer [Golgi]
